Cited2: innate immunity interactions
Curated in InnateDB. Organism: Mus musculus.

Cited2 interacts with Cebpd (physical association; Cited2 dna). chromatin immunoprecipitation array, macrophage, bone marrow, PMID 19270711